Organism: Homo sapiens

Regulation collected from pathway and interaction resources:
TGFB3 (Transforming growth factor beta-3 proprotein) acts on [this complex] [CellChatDB, DLRP, HPMR; PMID 27449815, 11382746, 11850637, 12729750, 8106553]
TGFB1 (Transforming growth factor beta-1 proprotein) acts on [this complex] [CellChatDB, DLRP, HPMR; PMID 27449815, 10716993, 12809600, 7935686]
TGFB2 (Transforming growth factor beta-2 proprotein) acts on [this complex] [CellChatDB, DLRP, HPMR; PMID 27449815, 11157754, 12809600, 8106553]
Signalling regulators without a cited paper, each inhibits [this complex]: BAMBI [CellChatDB-cofactors]

Intercellular roles and location: cell surface, extracellular, plasma membrane, plasma membrane transmembrane, receptor, transmembrane

Target: ACVR1C+TGFBR2
Identifier: complex of P37173_Q8NER5